(indol-3-yl)butanoate + L-cysteine + ATP = (indol-3-yl)butanoyl-L-cysteine + AMP + diphosphate + H(+)
Rhea reaction RHEA:59876

Left side:
- (indol-3-yl)butanoate [indole-3-butyrate]: CHEBI:143274; formula C12H12NO2, charge -1; SMILES O=C([O-])CCCc1c[nH]c2ccccc12
- L-cysteine [L-cysteine zwitterion]: CHEBI:35235; formula C3H7NO2S, charge 0; SMILES [NH3+][C@@H](CS)C(=O)[O-]
- ATP [ATP(4−)]: CHEBI:30616; formula C10H12N5O13P3, charge -4; SMILES Nc1ncnc2c1ncn2[C@@H]1O[C@H](COP(=O)([O-])OP(=O)([O-])OP(=O)([O-])[O-])[C@@H](O)[C@H]1O
Right side:
- (indol-3-yl)butanoyl-L-cysteine [N-[4-(indol-3-yl)butanoyl]-L-cysteinate]: CHEBI:143280; formula C15H17N2O3S, charge -1; SMILES O=C(CCCc1c[nH]c2ccccc12)N[C@@H](CS)C(=O)[O-]
- AMP [adenosine 5'-monophosphate(2−)]: CHEBI:456215; formula C10H12N5O7P, charge -2; SMILES Nc1ncnc2c1ncn2[C@@H]1O[C@H](COP(=O)([O-])[O-])[C@@H](O)[C@H]1O
- diphosphate [diphosphate(3−)]: CHEBI:33019; formula HO7P2, charge -3; SMILES O=P([O-])([O-])OP(=O)([O-])O
- H(+) [hydron]: CHEBI:15378; formula H, charge 1; SMILES [H+]
Reaction SMILES (left to right): O=C([O-])CCCC1=CN/C2=C\C=C/C=C\12.[NH3+][C@@H](CS)C(=O)[O-].NC1=NC=NC2=C1N=CN2[C@@H]1O[C@H](COP(=O)([O-])OP(=O)([O-])OP(=O)([O-])[O-])[C@@H](O)[C@H]1O>>O=C(CCCC1=CN/C2=C\C=C/C=C\12)N[C@@H](CS)C(=O)[O-].NC1=NC=NC2=C1N=CN2[C@@H]1O[C@H](COP(=O)([O-])[O-])[C@@H](O)[C@H]1O.O=P([O-])([O-])OP(=O)([O-])O.[H+]
Status: approved, chemically balanced.

Enzymes curated in Swiss-Prot (1 proteins, 1 organisms):
- Arabidopsis thaliana (Mouse-ear cress): GH3.15, Indole-3-acetic acid-amido synthetase GH3.15 (Q8GZ29; experimental; PMID:29462792)

Literature: PMID:29462792
